RHEA:17761: aryl-alcohol dehydrogenase (NADP(+))

Enzyme classification: EC 1.1.1.91, aryl-alcohol dehydrogenase (NADP(+))
Equation: an aromatic primary alcohol + NADP(+) = an aromatic aldehyde + NADPH + H(+)
Left side:
- an aromatic primary alcohol [aromatic primary alcohol]: CHEBI:33857; formula CH3OR, charge 0; SMILES *CO
- NADP(+) [NADP(3−)]: CHEBI:58349; formula C21H25N7O17P3, charge -3; SMILES NC(=O)c1ccc[n+]([C@@H]2O[C@H](COP(=O)([O-])OP(=O)([O-])OC[C@H]3O[C@@H](n4cnc5c(N)ncnc54)[C@H](OP(=O)([O-])[O-])[C@@H]3O)[C@@H](O)[C@H]2O)c1
Right side:
- an aromatic aldehyde [arenecarbaldehyde]: CHEBI:33855; formula CHOR, charge 0; SMILES *C=O
- NADPH [NADPH(4−)]: CHEBI:57783; formula C21H26N7O17P3, charge -4; SMILES NC(=O)C1=CN([C@@H]2O[C@H](COP(=O)([O-])OP(=O)([O-])OC[C@H]3O[C@@H](n4cnc5c(N)ncnc54)[C@H](OP(=O)([O-])[O-])[C@@H]3O)[C@@H](O)[C@H]2O)C=CC1
- H(+) [hydron]: CHEBI:15378; formula H, charge 1; SMILES [H+]
Reaction SMILES (left to right): *C([H])([H])O.NC(=O)C1=CC=C[N+]([C@@H]2O[C@H](COP(=O)([O-])OP(=O)([O-])OC[C@H]3O[C@@H](N4C=NC5=C4N=CN=C5N)[C@H](OP(=O)([O-])[O-])[C@@H]3O)[C@@H](O)[C@H]2O)=C1>>*C([H])=O.NC(=O)C1=CN([C@@H]2O[C@H](COP(=O)([O-])OP(=O)([O-])OC[C@H]3O[C@@H](N4C=NC5=C4N=CN=C5N)[C@H](OP(=O)([O-])[O-])[C@@H]3O)[C@@H](O)[C@H]2O)C=CC1.[H+]
Status: approved, chemically balanced.
Gene Ontology function: GO:0047681 aryl-alcohol dehydrogenase (NADP+) activity
Cross-references: MetaCyc ARYL-ALCOHOL-DEHYDROGENASE-NADP%2b-RXN; KEGG R01488
Specific form of: a primary alcohol + NADP(+) = an aldehyde + NADPH + H(+) (RHEA:15937)
General form of 3 reaction(s):
- pyridine 3-methanol + NADP(+) = pyridine-3-carbaldehyde + NADPH + H(+) (RHEA:58776)
- benzyl alcohol + NADP(+) = benzaldehyde + NADPH + H(+) (RHEA:59944)
- 3-hydroxy-4-methoxybenzyl alcohol + NADP(+) = isovanillin + NADPH + H(+) (RHEA:88207)

Enzymes curated in Swiss-Prot (1 proteins, 1 organisms):
- Phanerodontia chrysosporium (White-rot fungus) (Sporotrichum pruinosum): Aryl-alcohol dehydrogenase [NADP(+)] (Q01752)

Literature: PMID:4389864
